Candidate Homo sapiens genes, from OCR of the figure and alias matching: RHOA, MDM2, FSTL1, INHBA, CD34

Caption: The Hippo pathway is involved in megakaryopoiesis (upper panel) and erythropoiesis (bottom panel). In megakaryopoiesis, YAP activity is elevated during endoreduplication. Although RhoA activity is reduced, LATS1/2 activity is unaffected. This uncoupling of RhoA and Hippo-p53 signaling is assumed to be essential for megakaryopoiesis (upper panel). YAP/TAZ are required for the maturation and enucleation of erythroblasts at late stages of erythropoiesis. However, they are unnecessary in the early stages (bottom panel)
Paper: Emerging role of Hippo pathway in the regulation of hematopoiesis. Inyoung Kim, et al. BMB Rep. 2023 Aug 31;56(8). PMC10471462, F3
Pathway figure: Hippo pathway is involved in megakaryopoiesis (upper panel) and erythropoiesis (bottom panel)
